1,2-Dihydroxy-3-methylcyclohexa-3,5-dienecarboxylate (cpd04108) in ModelSEED biochemistry

formula C8H9O4, charge -1, mass 169.0; SMILES CC1=CC=C[C@](O)(C(=O)[O-])[C@H]1O; InChIKey AXRMZRLNCOVFJZ-POYBYMJQSA-M

Synonyms: 1,6-Dihydroxy-5-methylcyclohexa-2,4-dienecarboxylate

KEGG C06720; BiGG dh3mchc

Formed in:
- NADH + O2 + H+ + m-toluate => NAD + 1,2-Dihydroxy-3-methylcyclohexa-3,5-dienecarboxylate (rxn03936, EC 1.14.12.-)
Consumed in:
- NAD + 1,2-Dihydroxy-3-methylcyclohexa-3,5-dienecarboxylate => NADH + CO2 + 3-Methylcatechol (rxn03620, EC 1.3.1.-)